Biosynthesis of triticone D, triticone E, triticone A, triticone B and 2 more in Pyrenophora tritici-repentis Pt-1C-BFP

Organism: Pyrenophora tritici-repentis Pt-1C-BFP (NCBI taxon 426418)
Biosynthetic class: PKS; NRPS, Type I
Locus: DS231617.1, positions 2506500-2549000. Evidence linking the locus to the compound: Knock-out studies
Annotation: completeness unknown, quality questionable.

Compounds
- triticone D
- triticone E
- triticone A: SMILES C=C1C(=O)C2(C(=O)N1OC)/C(=C\CC)C=CC(=O)[C@H]2O; bioactivity: antibacterial; database ids pubchem:6441183, npatlas:NPA028982
- triticone B: SMILES C=C1C(=O)[C@@]2(C(=O)N1OC)/C(=C\CC)C=CC(=O)[C@H]2O; bioactivity: antibacterial; database ids npatlas:NPA028983
- triticone F: SMILES CC/C=C1C=CC([C@@H](O)C/12C([C@](N(OC)C2=O)(C)O)O)=O
- triticone C: SMILES CC/C=C1C=CC([C@@H](O)C/12C(C(N(OC)C2=O)=C)O)=O

Genes, in cluster order
- PTRG_04241 (EDU47079.1): cytochrome P450 52A11. predicted role: biosynthetic, additional; domains p450
- PTRG_04242 (EDU47080.1): conserved hypothetical protein. predicted role: other
- PTRG_04243 (EDU47081.1): 2OG-Fe(II) oxygenase. predicted role: biosynthetic, additional; domains 2OG-FeII_Oxy
- PTRG_04244 (EDU47082.1): lovastatin nonaketide synthase. predicted role: biosynthetic; domain order PKS_KS(Iterative-KS) - PKS_AT - PKS_DH - PKS_KR - PKS_PP - Condensation_LCL - AMP-binding - PP-binding - TD
- PTRG_04245 (EDU47083.1): 6-hydroxy-D-nicotine oxidase. predicted role: biosynthetic, additional
- PTRG_04246 (EDU47084.1): cytochrome P450 monooxigenase GliC2. predicted role: biosynthetic, additional; domains p450
- PTRG_04247 (EDU47085.1): predicted protein
- PTRG_04248 (EDU47086.1): isoamyl alcohol oxidase. predicted role: biosynthetic, additional
- PTRG_04249 (EDU47087.1): oxidoreductase domain containing protein. predicted role: biosynthetic, additional
- PTRG_04250 (EDU47088.1): hypothetical protein
- PTRG_04251 (EDU47089.1): MFS gliotoxin efflux transporter GliA. predicted role: transport
- PTRG_04252 (EDU47090.1): conserved hypothetical protein. predicted role: biosynthetic, additional; domain order PKS_KR
- PTRG_04253 (EDU47091.1): O-methyltransferase. predicted role: biosynthetic, additional
- PTRG_04254 (EDU47092.1): FAD binding domain containing protein. predicted role: biosynthetic, additional

References: PMID 31698543, doi:10.1111/1462-2920.14854